Reaction: CO2 + 2-(5-methylsulfanyl)oxopentanoate = 3-(2-methylsulfanyl)ethylmalate
Not balanced or not checked.
Compounds:
- CO2 (MNXM13; chebi:16526), CO2, charge 0, SMILES O=C=O
- 2-(5-methylsulfanyl)oxopentanoate (MNXM2791; chebi:58815), C6H9O3S, charge -1, SMILES CSCCCC(=O)C(=O)[O-]
- 3-(2-methylsulfanyl)ethylmalate (MNXM5502; chebi:133497), C7H10O5S, charge -2, SMILES CSCCC(C(=O)[O-])C(O)C(=O)[O-]

The same reaction in each source database:
- ModelSEED: 3-(2'-Methylthio)ethylmalate = CO2 + H+ + 2-Oxo-5-methylthiopentanoic acid

Names: 3-(2'-methylthio)ethylmalate oxidoreductase (decarboxylating); R08621
EC numbers: 1.1.1.-
Source identifiers: ModelSEED rxn14172
MetaNetX MNXR137873
